MNXR130465: beta-glucosidase

Reaction: p-Nitrophenyl-beta-D-fucopyranoside (MNXM168792) + H2O (WATER) = H(+) (MNXM1) + 4-nitrophenol (MNXM526) + beta-D-fucose (MNXM7115)
Mass and charge balanced.
EC numbers: 3.2.1.21 (beta-glucosidase); 3.2.1.23 (beta-galactosidase)

The same reaction in each source database:
- SABIO-RK 11386: H2O + p-Nitrophenyl-beta-D-fucopyranoside = beta-D-Fucose + p-Nitrophenol
